ATP2A3
Organism: Homo sapiens
Protein name: Sarcoplasmic/endoplasmic reticulum calcium ATPase 3

Ligands in cell-cell communication lists:
- Calcium: listed by MetaLinksDB; metabolite activation; score 972
- Sodium: listed by MetaLinksDB; metabolite activation; score 849